leucine-rich repeat and WD repeat-containing protein 1
KEGG ortholog K24733
Symbol: LRWD1

Functional classification
KEGG Orthology (KO) > Brite Hierarchies > Protein families: signaling and cellular processes > Domain-containing proteins not elsewhere classified
Domain-containing proteins not elsewhere classified > WD40 repeat (WDR) domain-containing proteins > Other WDR domain-containing proteins

Genes in model organisms
Homo sapiens (human): LRWD1
Mus musculus (house mouse): Lrwd1
Danio rerio (zebrafish): lrwd1

References
Shen Z et al. A WD-repeat protein stabilizes ORC binding to chromatin. Mol Cell 40:99-111 (2010) doi:10.1016/j.molcel.2010.09.021
